Reaction catalysed:
- biocytin + H2O = biotin + L-lysine
Rhea reactions: biocytin + H2O = biotin + L-lysine (RHEA:77171)

Swiss-Prot proteins (5 in 5 organisms):
- Bos taurus (Bovine): BTD (A6QQ07)
- Homo sapiens (Human): BTD (P43251)
- Mus musculus (Mouse): Btd (Q8CIF4)
- Rattus norvegicus (Rat): Btd (Q5FVF9)
- Takifugu rubripes (Japanese pufferfish) (Fugu rubripes): btd (Q8AV84)

This is EC 3.5.1.12, biotinidase.
Other names: biocytinase
Class: Hydrolases (EC 3.-.-.-) > Acting on carbon-nitrogen bonds, other than peptide bonds (EC 3.5.-.-) > In linear amides (EC 3.5.1.-)
Comments:
- The enzyme, found in many bacterial species as well as animals, liberates biotin from biocytin and short biotinylated peptides, but not from biotinylated proteins.
- It also has activity on biotin esters and biotin amides.
